IL23R (IL23 receptor)
Signalling relations curated in SPIKE. Organism: Homo sapiens.
The receptor of IL23 is formed by the beta 1 subunit of IL12 (IL12RB1) and an IL23 specific subunit, IL23R

- Complex with members: IL12RB1, IL23R
- Upstream: IL23A-IL12B activates (+) IL23R by physical interaction, acting on IL12RB1 [Parham 2002, PMID 12023369]